Stearoyl-CoA desaturase 5 (gene SCD5, UniProt Q86SK9, HMDBP07275, locus 4q21.22); also called Acyl-CoA-desaturase 4, HSCD5, Stearoyl-CoA 9-desaturase

Organism: Homo sapiens
EC: 1.14.19.1
Location: Endoplasmic reticulum membrane; Multi-pass membrane protein
General function: Involved in stearoyl-CoA 9-desaturase activity
Specific function: Fatty acid delta-9-desaturase that introduces a double bond in fatty acyl-coenzyme A at the delta-9 position.
Domains: FA_desaturase (PF00487)

Reactions
Stearoyl-CoA+ferrocytochrome b5 + Oxygen + Hydrogen Ion = Oleoyl-CoA+ferricytochrome b5 + Water (experimental data; R02222)

Associated metabolites
Fe2+; Stearoyl-CoA; Oleoyl-CoA; Oxygen; Water; Hydrogen Ion

Pathways
Biosynthesis of unsaturated fatty acids (map01040); PPAR signaling pathway (map03320)

Gene Ontology
Biological process: fatty acid biosynthetic process
Cellular component: endoplasmic reticulum membrane; integral to membrane
Component: membrane; endoplasmic reticulum; intracellular membrane-bounded organelle; membrane-bounded organelle; organelle; cell part
Function: iron ion binding; oxidoreductase activity, acting on paired donors, with incorporation or reduction of molecular oxygen; stearoyl-coa 9-desaturase activity; oxidoreductase activity, acting on paired donors, with oxidation of a pair of donors resulting in the reduction of molecular oxygen to two molecules of water; transition metal ion binding; catalytic activity; binding; metal ion binding; cation binding; ion binding; oxidoreductase activity
Molecular function: iron ion binding; stearoyl-CoA 9-desaturase activity
Process: lipid metabolic process; cellular metabolic process; oxidation reduction; organic acid metabolic process; oxoacid metabolic process; metabolic process; fatty acid biosynthetic process; primary metabolic process; carboxylic acid metabolic process; monocarboxylic acid metabolic process; fatty acid metabolic process

References
PMID 14702039, PMID 15815621, PMID 15489334, PMID 17974005, PMID 12727354, PMID 15907797